Organism: Acanthamoeba polyphaga mimivirus (APMV)

Sub-pathway: N-acetyl-alpha-D-glucosamine 1-phosphate from alpha-D-glucosamine 6-phosphate (route I)
Step 1 of 2: Probable glucosamine 6-phosphate N-acetyltransferase, gene MIMI_L316, UniProt Q5UPZ9, EC 2.3.1.4
  D-glucosamine 6-phosphate + acetyl-CoA = N-acetyl-D-glucosamine 6-phosphate + CoA + H(+) [RHEA:10292]

Sub-pathway: UDP-N-acetyl-alpha-D-glucosamine from N-acetyl-alpha-D-glucosamine 1-phosphate
Step 1 of 1: Probable UDP-N-acetylglucosamine pyrophosphorylase, gene MIMI_R689, UniProt Q5UNV4, EC 2.7.7.23
  N-acetyl-alpha-D-glucosamine 1-phosphate + UTP + H(+) = UDP-N-acetyl-alpha-D-glucosamine + diphosphate [RHEA:13509]

Sub-pathway: alpha-D-glucosamine 6-phosphate from D-fructose 6-phosphate
Step 1 of 1: Probable glutamine--fructose-6-phosphate aminotransferase [isomerizing], gene MIMI_L619, UniProt Q7T6X6, EC 2.6.1.16
  D-fructose 6-phosphate + L-glutamine = D-glucosamine 6-phosphate + L-glutamate [RHEA:13237]
  Function: Controls the flux of glucose into the hexosamine pathway. Most likely involved in regulating the availability of precursors for glycosylation of proteins (Potential).

Pathway: UDP-N-acetyl-alpha-D-glucosamine biosynthesis (nucleotide-sugar biosynthesis) in Acanthamoeba polyphaga mimivirus (APMV).
